# 2-dehydro-3-deoxy-L-rhamnonate dehydrogenase (NAD+)
KEGG ortholog K21883
Symbol: lra5
EC: 1.1.1.401

Reactions catalysed:
  2-Dehydro-3-deoxy-L-rhamnonate + NAD+ <=> 2,4-Diketo-3-deoxy-L-fuconate + NADH + H+ (R11339)

Pathways:
  Fructose and mannose metabolism (map00051)
  Metabolic pathways (map01100)
  Microbial metabolism in diverse environments (map01120)

Functional classification:
  Enzymes > 1. Oxidoreductases > 1.1  Acting on the CH-OH group of donors > 1.1.1  With NAD+ or NADP+ as acceptor > 1.1.1.401  2-dehydro-3-deoxy-L-rhamnonate dehydrogenase (NAD+)

Cross-references:
  COG: COG1028

References:
  Watanabe S and Makino K. Novel modified version of nonphosphorylated sugar metabolism--an alternative L-rhamnose pathway of Sphingomonas sp. FEBS J 276:1554-67 (2009) doi:10.1111/j.1742-4658.2009.06885.x
